Glycosphingolipid transport

Organism: Homo sapiens
Source: Reactome R-HSA-9845576; GO: ceramide transport (GO:0035627)

After biosynthesis on the Golgi membrane, gangliosides localize to other membranes via vesicle transport, endocytosis, and exocytosis. To decouple transport from vesicular transport of proteins, gangliosides are additionally transported via non-vesicular processes (reviewed by Perry & Ridgway, 2005; Funato et al., 2020).
PMID: 15907394, 31054928

Part of: Transport of small molecules

Steps (the source gives no order):

Step 1. GLTP transports GSL from plasma membrane to ER membrane
Equation: GSL [plasma membrane] -> GSL [endoplasmic reticulum membrane]
Catalyst: GLTP [cytosol], glycolipid transfer activity
Glycolipid transfer protein (GLTP) is a monomeric, soluble protein that can mediate the intermembrane transport of glycosphingolipids (GSLs) (Malinina et al., 2004; Malinina et al., 2006; Tuuf & Mattjus 2007). GLTPs could be potential regulators of cell processes mediated by GSLs, such as differentiation and proliferation to invasive adhesion, neurodegeneration, and apoptosis (reviewed in Mishra et al., 2020). This reaction shows one example of GSL transfer from the plasma membrane to the ER membrane.
Where:
  GSL = glycosphingolipid
PMID: 17105344, 17980653, 15329726, 32339554

Step 2. CLN3 transports GalCer to plasma membrane
Equation: GalCer [endoplasmic reticulum membrane] -> GalCer [plasma membrane]
Catalyst: CLN3 [Golgi membrane], glycolipid transfer activity
CLN3 (neuronal ceroid-lipofuscinosis 3) protein (battenin), which has five transmembrane domains, including a GalCer lipid raft-binding domain, is responsible for the transport of GalCer from ER/Golgi to lipid rafts in the membrane. The details of this process need to be clarified (Rusyn et al., 2008; reviewed by Liu & Li, 2013). CLN3 transport of proteins and glycolipids to the plasma membrane and lysosomes is part of various processes. Deficiencies in CLN3 are the cause of neuronal ceroid-lipofuscinosis 3 (CLN3, "Batten's disease," MIM:204200; reviewed by Cotman & Staropoli, 2012; Mirza et al., 2019).
Where:
  GalCer = galactosylceramide
PMID: 18317235, 31568712, 23290777, 22545070
Follows, from another pathway: UGT8 transfers Gal from UDP-Gal to CERA (in Glycosphingolipid biosynthesis)

Step 3. ESYT1:ESYT2:ESYT3 transport GPL from plasma membrane to ER membrane
Equation: GPL [plasma membrane] -> GPL [endoplasmic reticulum membrane]
Catalyst: ESYT1:ESYT2:ESYT3 [endoplasmic reticulum membrane], phospholipid transfer activity
Activators (+): Ca2+ [cytosol]
Mammalian cells ubiquitously express three extended-synaptotagmins 1 to 3 (ESYT1-3) which function as Ca2+-regulated endoplasmic reticulum-plasma membrane (ER-PM) tethers. They form homo- and hetero-meric complexes on the ER membrane (heterotrimer shown in this example), are dependent on PI(4,5)P2 in plasma membranes and regulated by cytosolic Ca2+ via the Ca2+-sensing property of ESYT1. An increase in Ca2+ levels contributes to ER-PM tethering, allowing ESYTs to play a putative role in transport of lipids such as glycerophospholipids (GPL) between the two membranes (Giordano et al. 2013, Idevall-Hagren et al. 2015).
Where:
  GPL = glycerophospholipid
  ESYT1:ESYT2:ESYT3 = complex of ESYT3, ESYT1, ESYT2
PMID: 26202220, 23791178

Step 4. PLEKHA8 catalyzes transport of GlcCer to plasma membrane
Equation: GlcCer [Golgi membrane] -> GlcCer [plasma membrane]
Catalyst: ARF1:PLEKHA8:PI4P dimer [Golgi membrane], glycolipid transfer activity
Dimeric pleckstrin homology domain-containing family A member 8 (PLEKHA8, FAPP2) controls the transfer of GlcCer from the cis-Golgi to the trans-Golgi membrane. PLEKHA8 transport depends on binding to phosphatidylinositol 4-phosphate (PtdIns4P) and the small GTPase ARF1 (Godi et al., 2004; Vieira et al., 2005; D'Angelo et al., 2007; reviewed by Yamaji & Hanada, 2015). PLEKHA8 complex also forms tubules from membrane sheets. GlcCer reaches the plasma membrane via non-vesicular transport from the trans-Golgi, i.e., using tubular structures (Cao et al. 2009).
Where:
  GlcCer = beta-D-glucosyl-N-acylsphingosine
  ARF1:PLEKHA8:PI4P dimer = complex of 2 ARF1:PLEKHA8:PI4P
  ARF1:PLEKHA8:PI4P = complex of PI4P, Arf1, PLEKHA8
  PI4P = 1-phosphatidyl-1D-myo-inositol 4-phosphate
PMID: 15107860, 19940249, 25382749, 16103222, 17687330
Follows, from another pathway: UGCG transfers glucose to ceramide (in Glycosphingolipid biosynthesis)

Step 5. CPTP transports C1P from plasma membrane to Golgi membrane
Equation: C1P [plasma membrane] -> C1P [Golgi membrane]
Catalyst: CPTP [cytosol], ceramide 1-phosphate transfer activity
Ceramide-1-phosphate transfer protein (CPTP, GLTPD1) mediates the intracellular transfer of ceramide-1-phosphate (C1P) between the cell membrane and organelle membranes. C1P is an activator of group IVA cytosolic phospholipase (PLA2G4A), the rate-limiting releaser of arachidonic acid used for pro-inflammatory eicosanoid production, contributing to disease pathogenesis. To avoid the effects of chronic inflammation, cells require efficient targeting, trafficking, and presentation of C1P to specific cellular sites. CPTP is localized in the cytosol but can be associated with plasma, Golgi, and nuclear membranes (Simanshu et al., 2013; reviewed in Mishra et al., 2020; Zhang et al., 2021). The transport reaction shown here is between plasma and the Golgi membrane.
Where:
  C1P = N-acylsphingosine 1-phosphate
PMID: 23863933, 34499882, 32339554
Follows, from another pathway: CERK phosphorylates CERA to form C1P (in Glycosphingolipid biosynthesis)

Step 6. Vesicles transport GSL from Golgi to plasma membrane
Equation: Glycosphingolipids [Golgi membrane] -> Glycosphingolipids [plasma membrane]
Gangliosides localize to the plasma membrane via vesicle transport, endocytosis, and exocytosis. COPII-coated vesicles, in general, can transport lipids between all organelle membranes. In particular, these processes are reponsible for the transport of very long chain ceramides, which are not transported by non-vesicular processes (reviewed by Funato et al., 2020).
Where:
  Glycosphingolipids = any of C1P, ceramide, Fuc-GA1, Fuc-GM1, GA1, GA2-d18, GD1a, GD1alpha, GD1b, GD1c, GD2, GD3, GM1 ganglioside, GM1b, GM2, GM3, GM4, GQ1b, GT1a, GT1b, GT2, GT3, GalCer, Gb3Cer, Gb4Cer, GlcCer, LacCer-d18, Lc3Cer, SM4s
  ceramide = N-acylsphingoid
  Fuc-GA1 = alpha-L-Fuc-(1->2)-beta-D-Gal-(1->3)-beta-D-GalNAc-(1->4)-beta-D-Gal-(1->4)-beta-D-Glc-Cer
  Fuc-GM1 = alpha-L-Fuc-(1->2)-beta-D-Gal-(1->3)-beta-D-GlcNAc-(1->4)-[alpha-Neu5Ac-(2->3)]-beta-D-Gal-(1->4)-beta-D-Glc-Cer(1-)
  GA1 = beta-D-galactosyl-(1->3)-N-acetyl-beta-D-galactosaminyl-(1->4)-beta-D-galactosyl-(1->4)-beta-D-glucosyl-(1<->1')-Cer
  GA2-d18 = N-acetyl-beta-D-galactosaminyl-(1->4)-beta-D-galactosyl-(1->4)-beta-D-glucosyl-(1<->1')-N-stearoylsphingosine
  GD1a = alpha-N-acetylneuraminosyl-(2->3)-beta-D-galactosyl-(1->3)-N-acetyl-beta-D-galactosaminyl-(1->4)-[alpha-N-acetylneuraminosyl-(2->3)]-beta-D-galactosyl-(1->4)-beta-D-glucosyl-(1<->1')-ceramide(2-)
  GD1alpha = alpha-Neu5Ac-(2->3)-beta-D-Gal-(1->3)-[alpha-Neu5Ac-(2->6)]-beta-D-GalNAc-(1->4)-beta-D-Gal-(1->4)-beta-D-Glc-(1<->1')-Cer(2-)
  GD1b = beta-Gal-(1->3)-beta-GalNAc-(1->4)-[alpha-Neu5Ac-(2->8)-alpha-Neu5Ac-(2->3)]-beta-Gal-(1->4)-beta-Glc-(1<->1')-Cer(2-)
  GD1c = alpha-Neu5Ac-(2->8)-alpha-Neu5Ac-(2->3)-beta-D-Gal-(1->3)-beta-D-GalNac-(1->4)-beta-D-Gal-(1->4)-beta-D-Glc-(1<->1')-Cer(2-)
  GD2 = beta-D-GalNAc-(1->4)-[alpha-Neu5Ac-(2->8)-alpha-Neu5Ac-(2->3)]-beta-D-Gal-(1->4)-beta-D-Glc-(1<->1')-Cer
  GD3 = alpha-Neu5NAc-(2->8)-alpha-Neu5NAc-(2->3)-beta-D-Gal-(1->4)-beta-D-Glc-(1<->1')-Cer
  GM1 ganglioside = alpha-N-acetylneuraminosyl-(2->3)-[beta-D-galactosyl-(1->3)-N-acetyl-beta-D-galactosaminyl-(1->4)]-beta-D-galactosyl-(1->4)-beta-D-glucosyl-(1<->1')-ceramide(1-)
  GM1b = alpha-Neu5Ac-(2->3)-beta-D-Gal-(1->3)-beta-D-GalNAc-(1->4)-beta-D-Gal-(1->4)-beta-D-Glc-(1<->1')-Cer(1-)
  GM2 = N-acetyl-beta-D-galactosaminyl-(1->4)-[alpha-N-acetylneuraminyl-(2->3)]-beta-D-galactosyl-(1->4)-beta-D-glucosyl-(1<->1)-ceramide(1-)
  GM3 = alpha-N-acetylneuraminosyl-(2->3)-beta-D-galactosyl-(1->4)-beta-D-glucosyl-(1<->1')-N-acylsphingosine(1-)
  GM4 = N-acetyl-alpha-neuraminosyl-(2->3)-beta-D-galactosyl-(1<->1')-ceramide(1-)
  GQ1b = alpha-Neu5Ac-(2->8)-alpha-Neu5Ac-(2->3)-beta-Gal-(1->3)-beta-GalNAc-(1->4)-[alpha-Neu5Ac-(2->8)-alpha-Neu5Ac-(2->3)]-beta-Gal-(1->4)-beta-Glc-(1<->1')-Cer(d18:1)(4-)
  GT1a = alpha-Neu5Ac-(2->8)-alpha-Neu5Ac-(2->3)-beta-Gal-(1->3)-beta-GalNAc-(1->4)-[alpha-Neu5Ac-(2->3)]-beta-Gal-(1->4)-beta-Glc-(1<->1')-Cer(3-)
  GT1b = alpha-Neu5Ac-(2->3)-beta-Gal-(1->3)-beta-GalNAc-(1->4)-[alpha-Neu5Ac-(2->8)-alpha-Neu5Ac-(2->3)]-beta-Gal-(1->4)-beta-Glc-(1<->1')-Cer(3-)
  GT2 = beta-GalNAc-(1->4)-[alpha-Neu5Ac-(2->8)-alpha-Neu5Ac-(2->8)-alpha-Neu5Ac-(2->3)]-beta-Gal-(1->4)-beta-Glc-(1->1')-Cer(3-)
  GT3 = alpha-N-acetylneuraminosyl-(2->8)-alpha-N-acetylneuraminosyl-(2->8)-alpha-N-acetylneuraminosyl-(2->3)-beta-D-galactosyl-(1->4)-beta-D-glucosyl-(1<->1')-N-acylsphingosine(3-)
  Gb3Cer = alpha-D-galactosyl-(1->4)-beta-D-galactosyl-(1->4)-beta-D-glucosylceramide
  Gb4Cer = N-acetyl-beta-D-galactosaminyl-(1->3)-alpha-D-galactosyl-(1->4)-beta-D-galactosyl-(1->4)-beta-D-glucosyl-(1<->1')-ceramide
  LacCer-d18 = beta-D-galactosyl-(1->4)-beta-D-glucosyl-(1<->1)-N-acylsphingosine
  Lc3Cer = N-acetyl-beta-D-glucosaminyl-(1->3)-beta-D-galactosyl-(1->4)-beta-D-glucosylceramide(d18:1(4E))
  SM4s = 1-(3-O-sulfonato-beta-D-galactosyl)ceramide(1-)
PMID: 31054928
Follows, from another pathway: CERT1-2 transfers CERA from the ER membrane to the Golgi membrane (in Sphingolipid de novo biosynthesis); UGT8 transfers Gal from UDP-Gal to CERA (in Glycosphingolipid biosynthesis); GAL3ST1 transfers sulfate to GalCer,LacCer (in Glycosphingolipid biosynthesis); ST3GAL5 transfers NeuNAc to ceramides (in Glycosphingolipid biosynthesis); UGCG transfers glucose to ceramide (in Glycosphingolipid biosynthesis); B4GALT5/6 transfer Gal to GlcCer (in Glycosphingolipid biosynthesis); B4GALNT1 dimer transfers GalNAc to gangliosides (in Glycosphingolipid biosynthesis); B3GALT4 transfers Gal to gangliosides (in Glycosphingolipid biosynthesis); ST3GAL2,3 transfer Neu5Ac to gangliosides (in Glycosphingolipid biosynthesis); ST8SIA5 transfers Neu5Ac to gangliosides (in Glycosphingolipid biosynthesis); ST6GALNAC5,6 transfer Neu5Ac to GM1b (in Glycosphingolipid biosynthesis); FUT1,2 transfer fucose to gangliosides (in Glycosphingolipid biosynthesis); A4GALT transfers galactose to LacCer (in Glycosphingolipid biosynthesis); B3GALNT1 transfers GalNAc to Gb3Cer to form Gb4Cer (in Glycosphingolipid biosynthesis); B3GNT5 transfers GlcNAc to LacCer (in Glycosphingolipid biosynthesis); CERK phosphorylates CERA to form C1P (in Glycosphingolipid biosynthesis)

Participating genes (8): ARF1, CLN3, CPTP, ESYT1, ESYT2, ESYT3, GLTP, PLEKHA8